barx1 (ZFIN:ZDB-GENE-050522-28)
GO-CAM causal activity model. Organism: Danio rerio.

Annotated activities:
- barx1 acts causally upstream of or within cartilage development [mutant phenotype: PMID 18590717]
- barx1 acts causally upstream of or within positive regulation of mesenchymal cell proliferation [mutant phenotype: PMID 18590717]
- barx1 acts causally upstream of or within pharyngeal system development [mutant phenotype: PMID 18590717]